Reaction: 3-Hydroxycarbamazepine <=> 2,3-Dihydroxycarbamazepine
KEGG reaction R08315

[Equation]
3-Hydroxycarbamazepine <=> 2,3-Dihydroxycarbamazepine

[Compounds]
  3-Hydroxycarbamazepine (C16602, C15H12N2O2)
  2,3-Dihydroxycarbamazepine (C16603, C15H12N2O3)

[Substrate-product pairs]
  3-Hydroxycarbamazepine / 2,3-Dihydroxycarbamazepine (RC00046)

[Pathways]
  Drug metabolism - cytochrome P450 (map00982)

[Comment]
  unclear reaction
  incomplete reaction
